# uncharacterized protein
KEGG ortholog K07093

Functional classification:
KEGG Orthology (KO) > Not Included in Pathway or Brite > Poorly characterized > Function unknown

Genes in model organisms:
Pseudomonas aeruginosa PAO1: PA2635
Synechocystis sp. PCC 6803: slr8030

Cross-references:
COG: COG3211
